Possible Homo sapiens genes, matched automatically to the figure's text: IGF1R, IRS1, IGF1

Caption: Model for inhibitory effect of extracellular nicotinamide phosphoribosyltransferase on insulin-like growth factor-1 function in chondrocytes. In this hypothetical model, sustained activation of extracellular signal-regulated kinases (ERK) by extracellular nicotinamide phosphoribosyltransferase (eNAMPT) promotes increased phosphorylation of insulin receptor substrate-1 (IRS-1) (serine-312), which negatively regulates the downstream insulin-like growth factor-1 (IGF-1) signaling pathway and thereby matrix synthesis. IGF-1R, insulin-like growth factor-1 receptor.
Paper: Extracellular nicotinamide phosphoribosyltransferase (NAMPT/visfatin) inhibits insulin-like growth factor-1 signaling and proteoglycan synthesis in human articular chondrocytes. Raghunatha R Yammani, et al. Arthritis Res Ther. 2012;14(1):R23-R23. PMC3392816, Figure 5
Pathway figure: Model for inhibitory effect of extracellular nicotinamide phosphoribosyltransferase on insulin-like growth factor-1 function in chondrocytes
